NEUROG3 (neurogenin 3)
Homo sapiens, OmniPath curated transcription factor targets

Targets, with the resources that list them (2):
- NEUROD1 (neuronal differentiation 1): CollecTRI, DoRothEA, ExTRI, KEGG, SIGNOR, TRRUST; PMID 10757813, 11981044, 16855267, 19028584, 19759004, 21490072
- VSX2 (visual system homeobox 2): CollecTRI, DoRothEA, GEREDB, SIGNOR, TRRUST; PMID 19028584
